Candidate Mus musculus genes, from OCR of the figure and alias matching: Ogt, Oga, Gata4

Caption: The benefits and drawbacks of altering cardiac O-GlcNAcylation. BCAA, branched-chain amino acid; FFA, free fatty acid; NOGPs, non-oxidative glucose pathways; K+, potassium; ROS, reactive oxygen species; CaMKII, calcium-calmodulin dependent protein kinase II; GATA4, GATA binding protein 4; ANP, atrial natriuretic peptide; PGC-1α, peroxisome proliferator-activated receptor-gamma coactivator-1α; OGT, O-GlcNAc transferase; OGA, O-GlcNAcase. Created with BioRender.com .
Paper: The dual role of the hexosamine biosynthetic pathway in cardiac physiology and pathophysiology. Megan Cairns, et al. Front Endocrinol (Lausanne). 2022;13:984342. PMC9637655, F2
Pathway figure: Dual role of the hexosamine biosynthetic pathway in cardiac physiology and pathophysiology
